Melanosome biogenesis is a typical model for studying LRO biogenesis
SNAREs in the maturation and function of LROs. Riddhi Atul Jani, et al. Bioarchitecture. 2016 Jan-Feb;6(1):1-11. PMC4914023, Figure 1

Melanosome biogenesis is a typical model for studying LRO biogenesis. The biogenesis of melanosomes begins in early endosomes (Stage I) where the amyloidogenic fibrillar protein PMEL is internalized and forms fibrils (Stage II, not shown). Further, the melanin-synthesising proteins TYRP1 (BLOC-1-dependent cargo, orange symbols) and TYR (AP-3-dependent cargo, blue symbols) were delivered from tubular-vesicular structures of recycling endosomes to maturing Stage II (not shown) or Stage III melanosomes. Upon cargo transport and melanin synthesis, Stage III melanosomes mature into Stage IV melanosomes. The cargo transport to maturing melanosomes is possibly mediated by the pairing of cytosolic SNARE domains of STX13 (Qa SNARE, green) and 2 other unknown SNAREs (Qb, Qc; black) on recycling endosomes with the SNARE domain of VAMP7 (R-SNARE, black) on Stage III or Stage II (not shown) melanosomes. Moreover, the current studies suggest that BLOC-2, Rab9A, BLOC-3, Rab38/32 and VARP molecules modulate the STX13-mediated cargo delivery to melanosomes, possibly functioning during membrane fusion. In contrast, BLOC-1 and AP-3 possibly function at early steps of cargo transport or sorting, respectively. Curved arrows represent the SNARE-mediated fusion of endosomal transport carriers with melanosomes. The dotted black arrow indicates the possible route of melanosome secretion, and the dotted gray arrows represent the different routes of the endocytic pathway. The solid black lines in the Stage III melanosome represent the PMEL fibrils. The question marks indicate the roles of those molecules that need to be validated in future studies. EE, early endosome and PM, plasma membrane.

Automatic matches of the figure's words to Homo sapiens gene names (unchecked): TYRP1, RAB9A, RAB38, RAB32, VAMP7
